Reaction: L-leucine [side 1] + Na(+) [side 1] + L-homoserine [side 2] = L-leucine [side 2] + Na(+) [side 2] + L-homoserine [side 1]
Mass and charge balanced. Transport between compartments.

The same reaction in each source database:
- BiGG: L-Leucine [cytosol] + Sodium [cytosol] + L-Homoserine [extracellular] = L-Homoserine [cytosol] + L-Leucine [extracellular] + Sodium [extracellular]
- VMH: Sodium [extracellular] + L-homoserine [cytosol] + L-leucine [extracellular] => Sodium [cytosol] + L-homoserine [extracellular] + L-leucine [cytosol]

Names: Y+LAT2 Utilized transport

Source identifiers: BiGG r1820, VMH r1820
MetaNetX MNXR105742
